Smallbone2013 - Glycolysis in S.cerevisiae - Iteration 00 (BioModels MODEL1303260000)

Organism: Saccharomyces cerevisiae

Smallbone2013 - Glycolysis in S.cerevisiae - Iteration 00
This model is described in the article:
A model of yeast glycolysis based on a consistent kinetic characterization of all its enzymes
Kieran Smallbone, Hanan L. Messiha, Kathleen M. Carroll, Catherine L. Winder, Naglis Malys, Warwick B. Dunn, Ettore Murabito, Neil Swainston, Joseph O. Dada, Farid Khan, Pınar Pir, Evangelos Simeonidis, Irena Spasić, Jill Wishart, Dieter Weichart, Neil W. Hayes, Daniel Jameson, David S. Broomhead, Stephen G. Oliver, Simon J. Gaskell, John E.G. McCarthy, Norman W. Paton, Hans V. Westerhoff, Douglas B. Kell, Pedro Mendes
FEBS Letters (in press)
Abstract:
We present an experimental and computational pipeline for the generation of kinetic models of metabolism, and demonstrate its application to glycolysis in Saccharomyces cerevisiae. Starting from an approximate mathematical model, we employ a “cycle of knowledge” strategy, identifying the steps with most control over flux. Kinetic parameters of the individual isoenzymes within these steps are measured experimentally under a standardised set of conditions. Experimental strategies are applied to establish a set of in vivo concentrations for isoenzymes and metabolites. The data are integrated into a mathematical model that is used to predict a new set of metabolite concentrations and reevaluate the control properties of the system. This bottom-up modelling study reveals that control over the metabolic network most directly involved in yeast glycolysis is more widely distributed than previously thought.

Compartments: cell (size 1) GO:0005829; extracellular (size 1) GO:0005576

Species
- ADP [cell]: initial 1.29; CHEBI:16761; KEGG C00008
- ATP [cell]: initial 4.29; CHEBI:15422; KEGG C00002
- acetaldehyde [cell]: symbol AcAld; initial 0.178141; CHEBI:15343; KEGG C00084
- 1,3-bisphosphoglycerate [cell]: symbol BPG; initial 0.000736873; CHEBI:16001; KEGG C00236
- dihydroxyacetone phosphate [cell]: symbol DHAP; initial 0.290344; CHEBI:16108; KEGG C00111
- fructose 1,6-bisphosphate [cell]: symbol F16bP; initial 1.1458; CHEBI:28013; KEGG C05378
- fructose 6-phosphate [cell]: symbol F6P; initial 0.0588603; CHEBI:16084; KEGG C05345
- glucose 6-phosphate [cell]: symbol G6P; initial 0.193121; CHEBI:17665; KEGG C00668
- glyceraldehyde 3-phosphate [cell]: symbol GAP; initial 0.0789728; CHEBI:29052; KEGG C00118
- glucose [cell]: symbol GLC; initial 1.57; CHEBI:4167; KEGG C00031
- NAD [cell]: initial 1.50329; CHEBI:15846; KEGG C00003
- 2-phosphoglycerate [cell]: symbol P2G; initial 0.0169345; CHEBI:17835; KEGG C00631
- 3-phosphoglycerate [cell]: symbol P3G; initial 0.117456; CHEBI:17794; KEGG C00197
- phosphoenolpyruvate [cell]: symbol PEP; initial 0.152501; CHEBI:18021; KEGG C00074
- pyruvate [cell]: symbol PYR; initial 0.527118; CHEBI:15361; KEGG C00022
- AMP [cell]: initial 0.44; fixed; CHEBI:16027; KEGG C00020
- NADH [cell]: initial 0.0867097; fixed; CHEBI:16908; KEGG C00004
- ethanol [cell]: symbol EtOH; initial 55.4726; fixed; CHEBI:16236; KEGG C00469
- fructose 2,6-bisphosphate [cell]: symbol F26bP; initial 0.003; fixed; CHEBI:28602; KEGG C00665
- glucose [extracellular]: symbol GLCx; initial 74; fixed; CHEBI:4167; KEGG C00031
- glycerol [cell]: symbol GLY; initial 0.15; fixed; CHEBI:17754; KEGG C00116
- succinate [cell]: symbol SUC; initial 0; fixed; CHEBI:30031; KEGG C00042
- trehalose [cell]: symbol TRH; initial 0.00384697; fixed; CHEBI:16551; KEGG C01083
- glycogen [cell]: initial 0; fixed; CHEBI:28087; KEGG C00182
- ADH1 [cell]: initial 0.0409771; fixed
- ADH5 [cell]: initial 0.0010625; fixed
- CDC19 [cell]: initial 0.512098; fixed
- ENO1 [cell]: initial 0.171593; fixed
- ENO2 [cell]: initial 0.493612; fixed
- FBA1 [cell]: initial 0.0367018; fixed
- GLK1 [cell]: initial 0.0112717; fixed
- GPM1 [cell]: initial 0.1825; fixed
- HXK1 [cell]: initial 0.00419519; fixed
- HXK2 [cell]: initial 0.0153328; fixed
- PDC1 [cell]: initial 0.266953; fixed
- PDC5 [cell]: initial 0.00308869; fixed
- PDC6 [cell]: initial 0.00163522; fixed
- PFK1 [cell]: initial 0.0116963; fixed
- PFK2 [cell]: initial 0.00975916; fixed
- PGI1 [cell]: initial 0.0345727; fixed
- PGK1 [cell]: initial 0.0644142; fixed
- PYK2 [cell]: initial 0.00151748; fixed
- TDH1 [cell]: initial 0.0877162; fixed
- TDH2 [cell]: initial 0; fixed
- TDH3 [cell]: initial 1.0511; fixed
- TPI1 [cell]: initial 0.0735895; fixed

Reactions
1. alcohol dehydrogenase (biochemical reaction): acetaldehyde [cell] + NADH [cell] <=> ethanol [cell] + NAD [cell]
   modifiers: ADH1 [cell], ADH5 [cell], acetaldehyde [cell], NADH [cell], ethanol [cell], NAD [cell]
   rate = cell * rmm_bb(AcAld, NADH, EtOH, NAD, Vmax, Kacald, Kiacald, Knadh, Kinadh, Ketoh, Kietoh, Knad, Kinad, Keq)
   with Vmax = 111.335 mM per second, Ketoh = 17 mM, Kinad = 0.92 mM, Keq = 14492.8, Knad = 0.17 mM, Knadh = 0.11 mM, Kinadh = 0.031 mM, Kacald = 1.11 mM, Kiacald = 1.1 mM, Kietoh = 90 mM
   KEGG R00754, EC 1.1.1.1, GO:0004022
2. adenylate kinase (biochemical reaction): 2 ADP [cell] <=> ATP [cell] + AMP [cell]
   modifiers: ADP [cell], AMP [cell], ATP [cell]
   rate = cell * rma(ADP * ADP, AMP * ATP, k, Keq)
   with k = 0.75 per mM per second, Keq = 0.45
   EC 2.7.4.3, GO:0004017, KEGG R00127
3. ATPase (biochemical reaction): ATP [cell] => ADP [cell]
   modifier: ATP [cell]
   rate = cell * ima(ATP, k)
   with k = 0.658333 per second
   GO:0016887
4. enolase (biochemical reaction): 2-phosphoglycerate [cell] <=> phosphoenolpyruvate [cell]
   modifiers: ENO1 [cell], ENO2 [cell], 2-phosphoglycerate [cell], phosphoenolpyruvate [cell]
   rate = cell * rmm1(P2G, PEP, Vmax, Kp2g, Kpep, Keq)
   with Vmax = 3.36 mM per second, Kp2g = 0.04 mM, Keq = 6.7, Kpep = 0.5 mM
   KEGG R00658, EC 4.2.1.11, GO:0004634
5. fructosebisphosphate aldolase (biochemical reaction): fructose 1,6-bisphosphate [cell] <=> dihydroxyacetone phosphate [cell] + glyceraldehyde 3-phosphate [cell]
   modifiers: FBA1 [cell], fructose 1,6-bisphosphate [cell], dihydroxyacetone phosphate [cell], glyceraldehyde 3-phosphate [cell]
   rate = cell * rmm_ub(F16bP, DHAP, GAP, Vmax, Kf16bp, Kdhap, Kgap, Kigap, Keq)
   with Vmax = 1.57817 mM per second, Kf16bp = 0.3 mM, Keq = 0.069 mM, Kdhap = 2 mM, Kgap = 2.4 mM, Kigap = 10 mM
   KEGG R01068, EC 4.1.2.13, GO:0004332
6. phosphoglyceromutase (biochemical reaction): 3-phosphoglycerate [cell] <=> 2-phosphoglycerate [cell]
   modifiers: GPM1 [cell], 3-phosphoglycerate [cell], 2-phosphoglycerate [cell]
   rate = cell * rmm1(P3G, P2G, Vmax, Kp3g, Kp2g, Keq)
   with Vmax = 43.0833 mM per second, Kp3g = 1.2 mM, Keq = 0.19, Kp2g = 0.08 mM
   EC 5.4.2.1, GO:0004619, KEGG R01518
7. hexokinase (biochemical reaction): glucose [cell] + ATP [cell] <=> glucose 6-phosphate [cell] + ADP [cell]
   modifiers: GLK1 [cell], HXK1 [cell], HXK2 [cell], glucose [cell], ATP [cell], glucose 6-phosphate [cell], ADP [cell]
   rate = cell * rmm2(GLC, ATP, G6P, ADP, Vmax, Kglc, Katp, Kg6p, Kadp, Keq)
   with Vmax = 3.945 mM per second, Kglc = 0.08 mM, Katp = 0.15 mM, Keq = 2000, Kg6p = 30 mM, Kadp = 0.23 mM
   KEGG R02848, EC 2.7.1.1, GO:0004396
8. pyruvate decarboxylase (biochemical reaction): pyruvate [cell] => acetaldehyde [cell]
   modifiers: PDC1 [cell], PDC5 [cell], PDC6 [cell], pyruvate [cell]
   rate = cell * hill(PYR, Vmax, Kpyr, nH)
   with Vmax = 14.2967 mM per second, Kpyr = 4.33 mM, nH = 1.9
   KEGG R00636, EC 4.1.1.1, GO:0004737
9. phosphofructokinase (biochemical reaction): ATP [cell] + fructose 6-phosphate [cell] => ADP [cell] + fructose 1,6-bisphosphate [cell]
   modifiers: AMP [cell] (raises the rate), fructose 2,6-bisphosphate [cell] (raises the rate), PFK1 [cell], PFK2 [cell], ATP [cell], fructose 6-phosphate [cell], fructose 1,6-bisphosphate [cell]
   rate = cell * pfk_fun(ATP, F6P, F16bP, AMP, F26bP, Vmax, gR, Kf6p, Katp, L0, Ciatp, Kiatp, Camp, Kamp, Cf26, Kf26, Cf16, Kf16, Catp)
   with Vmax = 1.83333 mM per second, gR = 5.12, Kf6p = 0.1 mM, Katp = 0.71 mM, L0 = 0.66, Ciatp = 100, Kiatp = 0.65 mM, Camp = 0.0845, Kamp = 0.0995 mM, Cf26 = 0.0174, Kf26 = 0.000682 mM, Cf16 = 0.397, Kf16 = 0.111 mM, Catp = 3
   EC 2.7.1.11, GO:0003872, KEGG R00756
10. phosphoglucose isomerase (biochemical reaction): glucose 6-phosphate [cell] <=> fructose 6-phosphate [cell]
   modifiers: PGI1 [cell], glucose 6-phosphate [cell], fructose 6-phosphate [cell]
   rate = cell * rmm1(G6P, F6P, Vmax, Kg6p, Kf6p, Keq)
   with Vmax = 17.6 mM per second, Kg6p = 1.4 mM, Keq = 0.29, Kf6p = 0.3 mM
   KEGG R00771, EC 5.3.1.9, GO:0004347
11. 3-phosphoglycerate kinase (biochemical reaction): ADP [cell] + 1,3-bisphosphoglycerate [cell] <=> ATP [cell] + 3-phosphoglycerate [cell]
   modifiers: PGK1 [cell], 1,3-bisphosphoglycerate [cell], ADP [cell], 3-phosphoglycerate [cell], ATP [cell]
   rate = cell * rmm2(BPG, ADP, P3G, ATP, Vmax, Kbpg, Kadp, Kp3g, Katp, Keq)
   with Vmax = 259.22 mM per second, Keq = 3200, Kp3g = 0.53 mM, Katp = 0.3 mM, Kbpg = 0.003 mM, Kadp = 0.2 mM
   KEGG R01512, EC 2.7.2.3, GO:0004618
12. pyruvate kinase (biochemical reaction): ADP [cell] + phosphoenolpyruvate [cell] <=> ATP [cell] + pyruvate [cell]
   modifiers: CDC19 [cell], PYK2 [cell], phosphoenolpyruvate [cell], ADP [cell], pyruvate [cell], ATP [cell]
   rate = cell * rmm2(PEP, ADP, PYR, ATP, Vmax, Kpep, Kadp, Kpyr, Katp, Keq)
   with Vmax = 16.6667 mM per second, Kpep = 0.14 mM, Kadp = 0.53 mM, Keq = 6500, Kpyr = 21 mM, Katp = 1.5 mM
   KEGG R00200, EC 2.7.1.40, GO:0004743
13. glyceraldehyde phosphate dehydrogenase (biochemical reaction): glyceraldehyde 3-phosphate [cell] + NAD [cell] <=> 1,3-bisphosphoglycerate [cell] + NADH [cell]
   modifiers: TDH1 [cell], TDH2 [cell], TDH3 [cell], glyceraldehyde 3-phosphate [cell], NAD [cell], 1,3-bisphosphoglycerate [cell], NADH [cell]
   rate = cell * rmm2(GAP, NAD, BPG, NADH, Vmax, Kgap, Knad, Kbpg, Knadh, Keq)
   with Vmax = 19.2 mM per second, Kgap = 0.21 mM, Knad = 0.09 mM, Kbpg = 0.0098 mM, Knadh = 0.06 mM, Keq = 0.00533413
   KEGG R01061, EC 1.2.1.12, GO:0004365
14. triosephosphate isomerase (biochemical reaction): dihydroxyacetone phosphate [cell] <=> glyceraldehyde 3-phosphate [cell]
   modifiers: TPI1 [cell], dihydroxyacetone phosphate [cell], glyceraldehyde 3-phosphate [cell]
   rate = cell * rma(DHAP, GAP, k, Keq)
   with k = 7500 per second, Keq = 0.045
   KEGG R01015, EC 5.3.1.1, GO:0004807
15. glycerol branch (biochemical reaction): dihydroxyacetone phosphate [cell] + NADH [cell] => NAD [cell] + glycerol [cell]
   modifiers: dihydroxyacetone phosphate [cell], NADH [cell], glycerol [cell], NAD [cell]
   rate = cell * rmm2(DHAP, NADH, GLY, NAD, Vmax, Kdhap, Knadh, Kgly, Knad, Keq)
   with Vmax = 0.785167 mM per second, Kdhap = 0.4 mM, Knadh = 0.023 mM, Keq = 4300, Kgly = 1 mM, Knad = 0.93 mM
   KEGG R00842, KEGG R07298, EC 3.1.3.21, EC 1.1.1.8, GO:0006114
16. glycogen branch (biochemical reaction): ATP [cell] + glucose 6-phosphate [cell] => ADP [cell] + glycogen [cell]
   modifiers: ATP [cell], glucose 6-phosphate [cell]
   rate = cell * ima(ATP * G6P, k)
   with k = 0.0148042 per mM per second
   GO:0005978
17. succinate branch (biochemical reaction): 3 NAD [cell] + 2 acetaldehyde [cell] => 3 NADH [cell] + succinate [cell]
   modifiers: acetaldehyde [cell], NAD [cell]
   rate = cell * ima(AcAld * NAD, k)
   with k = 0.237257 per mM per second
   GO:0006105
18. trehalose branch (biochemical reaction): ATP [cell] + 2 glucose 6-phosphate [cell] => ADP [cell] + trehalose [cell]
   modifiers: ATP [cell], glucose 6-phosphate [cell]
   rate = cell * ima(ATP * G6P, k)
   with k = 0.0059217 per mM per second
   GO:0005992
19. glucose transport (transport): glucose [extracellular] <=> glucose [cell]
   modifiers: glucose [extracellular], glucose [cell]
   rate = cell * fd(GLCx, GLC, Vmax, Kglc, Ki)
   with Vmax = 1.62067 mM per second, Kglc = 1.1918 mM, Ki = 0.91
   GO:0015758

Rules and equations
- AMP = max(sum_AXP - ATP - ADP, 0)
- NADH = max(sum_NAD - NAD, 0)
- energy_charge = (ATP + ADP / 2) / sum_AXP
- fit_conc = sqrt(((1 - DHAP * volume * NA / 3496987)^2 + (1 - F16bP * volume * NA / 13800392)^2 + (1 - F6P * volume * NA / 708930)^2 + (1 - G6P * volume * NA / 2326001)^2 + (1 - GAP * volume * NA / 951170)^2 + (1 - GLC * volume * NA / 18909525)^2 + (1 - PEP * volume * NA / 1836769)^2 + (1 - PYR * volume * NA / 6348755)^2 + (1 - sum_PXG * volume * NA / 1618640)^2) / 9)
- sum_PXG = P2G + P3G

Functions
- fd(S, P, V, K, Ki) = V * (S - P) / K / (1 + S / K + P / K + Ki * S / K * P / K)
- rmm2(S1, S2, P1, P2, V, KS1, KS2, KP1, KP2, Keq) = V * (S1 * S2 / (KS1 * KS2) - P1 * P2 / (KS1 * KS2 * Keq)) / ((1 + S1 / KS1 + P1 / KP1) * (1 + S2 / KS2 + P2 / KP2))
- rmm1(S, P, V, KS, KP, Keq) = V * (S / KS - P / (KS * Keq)) / (1 + S / KS + P / KP)
- rmm_ub(S, P1, P2, V, KS, KP1, KP2, KiP2, Keq) = V * (S / KS - P1 * P2 / (KS * Keq)) / (1 + S / KS + P1 / KP1 + P2 / KP2 + S * P2 / (KS * KiP2) + P1 * P2 / (KP1 * KP2))
- rma(S, P, k, Keq) = k * (S - P / Keq)
- hill(S, Vmax, KS, nH) = Vmax * (S / KS)^nH / (1 + (S / KS)^nH)
- rmm_bb(S1, S2, P1, P2, V, KS1, KiS1, KS2, KiS2, KP1, KiP1, KP2, KiP2, Keq) = V * (S1 * S2 / (KS1 * KiS2) - P1 * P2 / (KS1 * KiS2 * Keq)) / (1 + S2 / KiS2 + S1 * KS2 / (KiS2 * KS1) + P1 * KP2 / (KiP2 * KP1) + P2 / KiP2 + S1 * S2 / (KiS2 * KS1) + S2 * P1 * KP2 / (KiS2 * KiP2 * KP1) + S1 * P2 * KS2 / (KiS2 * KiP2 * KS1) + P1 * P2 / (KP1 * KiP2) + S1 * S2 * P1 / (KiS2 * KiP1 * KS1) + S1 * P1 * P2 / (KiS1 * KiP2 * KP1))
- ima(S, k) = k * S
- pfk_fun(ATP, F6P, F16bP, AMP, F26bP, Vmax, gR, Kf6p, Katp, L0, Ciatp, Kiatp, Camp, Kamp, Cf26, Kf26, Cf16, Kf16, Catp) = Vmax * gR * F6P / Kf6p * ATP / Katp * (1 + F6P / Kf6p + ATP / Katp + gR * F6P / Kf6p * ATP / Katp) / ((1 + F6P / Kf6p + ATP / Katp + gR * F6P / Kf6p * ATP / Katp)^2 + L0 * ((1 + Ciatp * ATP / Kiatp) / (1 + ATP / Kiatp))^2 * ((1 + Camp * AMP / Kamp) / (1 + AMP / Kamp))^2 * ((1 + Cf26 * F26bP / Kf26 + Cf16 * F16bP / Kf16) / (1 + F26bP / Kf26 + F16bP / Kf16))^2 * (1 + Catp * ATP / Katp)^2)
- max(a, b) = (a + b + abs(a - b)) / 2

Parameters
NA (Avogadro constant) = 6.02214e+20 per mmol; sum_AXP = 6.02 mM; sum_NAD = 1.59 mM; volume = 2e-14 litre

Initial assignments
- ADH1 = 493540 / volume / NA
- ADH5 = 12797 / volume / NA
- CDC19 = 6167846 / volume / NA
- DHAP = 3496987 / volume / NA
- EtOH = 668127260 / volume / NA
- ENO1 = 2066714 / volume / NA
- ENO2 = 5945196 / volume / NA
- F16bP = 13800392 / volume / NA
- F6P = 708930 / volume / NA
- FBA1 = 442047 / volume / NA
- G6P = 2326001 / volume / NA
- GAP = 951170 / volume / NA
- GLC = 18909525 / volume / NA
- GPM1 = 2198082 / volume / NA
- GLK1 = 135760 / volume / NA
- HXK1 = 50528 / volume / NA
- HXK2 = 184673 / volume / NA
- PEP = 1836769 / volume / NA
- PYR = 6348755 / volume / NA
- PDC1 = 3215253 / volume / NA
- PDC5 = 37201 / volume / NA
- PDC6 = 19695 / volume / NA
- PFK1 = 140873 / volume / NA
- PFK2 = 117542 / volume / NA
- PGI1 = 416403 / volume / NA
- PGK1 = 775823 / volume / NA
- PYK2 = 18277 / volume / NA
- TRH = 46334 / volume / NA
- TDH1 = 1056478 / volume / NA
- TDH3 = 12659757 / volume / NA
- TPI1 = 886332 / volume / NA